Organism: Burkholderia
Source: RegPrecise 3
Regulator type: Transcription factor
Regulation mode: activator (repressor)
Genomes: Burkholderia cepacia AMMD (3 genes); Burkholderia sp. 383 (6 genes); Burkholderia glumae BGR1 (2 genes)
Most common sites: AGTTGAAGTTAACTTCAAGT, ACTTGAAGTTAACTTCAACT, ACTTGAAGTTAACTTCAATT, GGTTCAAGTAAACTTGAGGT, ACCTCAAGTTTACTTGAACC

Regulated gene orthologs, most conserved first:
- soxR (Redox-sensitive transcriptional activator, MerR family): 3 of 3 genomes (Bamb_4130, Bcep18194_B1003, bglu_1g22620)
- PF11811 (Protein of unknown function DUF3331): 2 of 3 genomes (Bamb_3952, Bcep18194_B1328)
- cmeA (RND transporter, membrane fusion protein): 1 of 3 genomes (Bcep18194_B1004)
- cmeB (RND transporter, inner membrane protein): 1 of 3 genomes (Bcep18194_B1005)
- cmeC (RND transporter, outer membrane protein): 1 of 3 genomes (Bcep18194_B1006)
- PF07690 (Permease of the major facilitator superfamily): 1 of 3 genomes (Bcep18194_B1327)

Regulog: SoxR - Burkholderia
Biological process: Superoxide stress response
Effector: Paraquat
Regulator family: MerR
